RSF complex
Organism: Homo sapiens
Complex Portal accession: CPX-455
Also called: RSF1:SNF2H complex; XAP8:SMARCA5 complex; RSF chromatin-remodeling complex; RSF1:WCRF135 complex

A nucleosome remodeling complex that participates in chromatin assembly and facilitates DNA transcription. The RSF1 subunit functions as the histone chaperone through an association with the H3/H4 tetramer and is independent of the histone tails. The histone octamer (composed of H2A, H2B, H3 & H4) is required for the RSF complex to bind DNA. The SMARCA5 subunit provides the energy for the nucleosome spacing activity and is dependent on the histone tails.

Properties: Located on the nucleosomes. Unclear whether it binds DNA directly.

Gene Ontology: chromatin organization (GO:0006325); ATP-dependent chromatin remodeler activity (GO:0140658); histone binding (GO:0042393); nucleus (GO:0005634); chromatin remodeling (GO:0006338); regulation of transcription, DNA-templated (GO:0006355); RSF complex (GO:0031213); nucleosome assembly (GO:0006334); nucleosome binding (GO:0031491); histone-dependent DNA binding (GO:0099077)

Components:
- SMARCA5 (SWI/SNF-related matrix-associated actin-dependent regulator of chromatin subfamily A member 5, UniProt O60264)
- RSF1 (Remodeling and spacing factor 1, UniProt Q96T23)

EC: 3.6.4
Reactome: R-HSA-606288
Evidence: physical interaction evidence used in manual assertion (ECO:0000353); intact:EBI-926812